KLF11: pathway-derived functional interactions
Reactome functional interaction network. Organism: Homo sapiens.

KLF11 is acted on by [expression control] E2F1, E2F6, MAX.